Multi Organ Failure involving Acute Respiratory Distress Syndrome
Key event 1843, AOP-Wiki

Level of organisation: Individual

Part of:
- Dysregulated prolonged Toll Like Receptor 9 (TLR9) activation leading to Multi Organ Failure involving Acute Respiratory Distress Syndrome (ARDS) (AOP 377, as adverse outcome)

How it works:
This KE is created as part of the CIAO-project to describe KEs and AO related to TLR dysregulation (AOP377) and to describe severe outcomes of SARS-CoV-2 in which Acute respiratory distress syndrome (ARDS) is a prominent manifestations of the Multiple organ dysfunction syndrome (MODS), multi-organ failure and a common cause of death for patients admitted to intensive care unit (ICU).